Organism: Pseudomonas aeruginosa PAO1
Source: PAMDB

Reactions of these enzymes among the pathway's metabolites
1. (S)-malate <=> fumarate + H2O; enzyme: probable fumarase probable fumarate hydratase (PA4333)
2. citrate => cis-aconitate + H2O; enzyme: probable aconitate hydratase probable aconitase (PA0794)
3. D-threo-isocitrate + NADP+ => 2-oxoglutarate + CO2 + NADPH; enzyme: isocitrate dehydrogenase (idh)

Proteins
fumarate hydratase fumarase (fumC1, PA4470); Fumarate hydratase class II (fumC, PA0854); probable fumarase probable fumarate hydratase (PA4333); Citrate synthase (gltA, PA1580); Aconitate hydratase 2 (acnB, PA1787); Aconitate hydratase 1 (acnA, PA1562); probable aconitate hydratase probable aconitase (PA0794); malate:quinone oxidoreductase malate dehydrogenase (mqoB, PA4640); Malate:quinone oxidoreductase (mqo, PA3452); Isocitrate dehydrogenase [NADP] (icd, PA2623); isocitrate dehydrogenase (idh, PA2624)

Metabolites
NADP+; NADPH; oxalosuccinate; acetoacetate; succinate; acetoacetyl-CoA; 2-oxoglutarate; succinyl-CoA; CO2; acetyl-CoA; oxaloacetate; H+; citrate; coenzyme+A; cis-aconitate; D-threo-isocitrate; (S)-malate; fumarate; H2O

Pathway: TCA cycle III (helicobacter) (REDCITCYC)